Candidate Homo sapiens genes, from OCR of the figure and alias matching: ITCH, MIR1252, DKK1, CTNNB1

Caption: The downregulation of circular RNAs promotes lung cancer progression through the upregulation of the Wnt/β-catenin pathway. A, B, reduced levels of circ-ITCH and circ-0043256 promotes aggregation of miR-7/miR-214 and miR-7/miR-1252 respectively, which causes ITCH reduction. Increased DVL as a result of ITCH downregulation, stabilizes β-catenin in cells and induces the Wnt/β-catenin pathway. C, inhibitory effect on miR-378 declines, by downregulation of circ-0007059 which causes ERK1/2 rise. ERK1/2 activates the Wnt/β-catenin pathway by interaction with the LRP protein. D, E, a drop of circ-0006427 and circ-18414 expression in lung cancer cells, results in upregulation of miR-6783-3P and miR-6807-3P respectively, which depletes DKK1 expression and Wnt/β-catenin pathway activation. Abbreviations: ITCH, Itchy E3 Ubiquitin Protein Ligase; LRP, Low-density lipoprotein receptor-related protein; DVL, Dishevelled; ERK1/2, extracellular signal-regulated kinases 1/2; DKK1, dickkopf1
Paper: Circular RNAs: novel actors of Wnt signaling pathway in lung cancer progression. Mina Alimohammadi, et al. EXCLI J. 2023;22(NA). PMC10450211, F2
Pathway figure: Circular RNAs: novel actors of Wnt signaling pathway in lung cancer progression
